EC 2.1.4.4: valine amidinotransferase

Class: Transferases (EC 2.-.-.-) > Transferring one-carbon groups (EC 2.1.-.-) > Amidinotransferases (EC 2.1.4.-)
Reaction catalysed:
- L-valine + L-arginine = N-amidino-L-valine + L-ornithine
Rhea reactions: L-valine + L-arginine = N-amidino-L-valine + L-ornithine (RHEA:82195); L-cysteine + L-arginine = N-amidino-L-cysteine + L-ornithine (RHEA:82219); L-isoleucine + L-arginine = N-amidino-L-isoleucine + L-ornithine (RHEA:82223); L-leucine + L-arginine = N-amidino-L-leucine + L-ornithine (RHEA:82227); L-arginine + L-methionine = N-amidino-L-methionine + L-ornithine (RHEA:82235); L-tyrosine + L-arginine = N-amidino-L-tyrosine + L-ornithine (RHEA:82239)
Comments:
- The enzyme, characterized from the bacterium Salinispora tropica, participates in the biosynthesis of ketomemicins.
- In vitro the enzyme could use multiple other amino acids, including L-cysteine, L-isoleucine, L-leucine, L-methionine, L-tyrosine, L-phenylalanine and L-tryptophan instead of L-valine.

Swiss-Prot proteins (1 in 1 organisms):
- Salinispora tropica (strain ATCC BAA-916 / DSM 44818 / JCM 13857 / NBRC 105044 / CNB-440): st-amdt (A4X5N0)
